Drug metabolism in Homo sapiens (part 7 of 7)
Subsystem of Recon3D flux-consistent model, a genome-scale metabolic model of Homo sapiens, version 3.01. It holds 573 reactions and 55 genes.

- H2O [cytosol] + ATP [cytosol] + Acetaminophen glucuronide [extracellular space] → H+ [cytosol] + ADP [cytosol] + Orthophosphate [cytosol] + Acetaminophen glucuronide [cytosol]. uptake of acetaminophen-glucuronide-conjugate by the hepatocytes, encoded by ABCC3. ABCC3 at the sinusoidal surface of hepatocytes, aid in uptake of acetaminophen derivatives from the portal blood into the hepatocytes.
- Oxygen + H+ + NADPH + acetaminophen/paracetamol → H2O + NADP+ + NAPQI in the endoplasmic reticulum. NAPQIhr, no gene assigned.
- H2O [cytosol] + ATP [cytosol] + acetaminophen/paracetamol [extracellular space] → H+ [cytosol] + ADP [cytosol] + Orthophosphate [cytosol] + acetaminophen/paracetamol [cytosol]. uptake of acetaminophen by the hepatocytes, encoded by ABCC3. ABCC3 at the sinusoidal surface of hepatocytes, aid in uptake of acetaminophen derivatives from the portal blood into the hepatocytes.
- acetaminophen-glutathione-conjugate [extracellular space] ⇌ acetaminophen-glutathione-conjugate [cytosol]. uptake of acetaminophen-glutathione-conjugate into the enterocytes, no gene assigned. PMID 533560. "The small intestine appears to play a minor role in the total metabolism of paracetamol but is active in the further metabolism of the glutathione conjugate. Paracetamol-S-glutathione was rapidly converted to paracetamol-S-cysteine by intestinal cells. No paracetamol-S-cysteinylglycine was detected, indicating a rapid hydrolysis of this intermediate. The cysteine conjugate was then acetylated at a low rate to paracetamol-S-acetyl-cysteine. The total of the three suffhydrl conjugates was, essentially constant during the incubation, indicating a stoichiometric conversion of GSH-conjugate to cys
- H2O [cytosol] + ATP [cytosol] + acetaminophen-glutathione-conjugate [cytosol] → H+ [cytosol] + ADP [cytosol] + Orthophosphate [cytosol] + acetaminophen-glutathione-conjugate [extracellular space]. efflux of acetaminophen-glutathione-conjugate from enterocytes into portal blood, encoded by ABCC3. ABCC3 at the basolateral surface aids in efflux of acetaminophen derivatives into the portal blood for uptake into the hepatocytes.
- H2O [cytosol] + ATP [cytosol] + acetaminophen-glutathione-conjugate [extracellular space] → H+ [cytosol] + ADP [cytosol] + Orthophosphate [cytosol] + acetaminophen-glutathione-conjugate [cytosol]. uptake of acetaminophen-glutathione-conjugate by the hepatocytes, encoded by ABCC3. ABCC3 at the sinusoidal surface of hepatocytes, aid in uptake of acetaminophen derivatives from the portal blood into the hepatocytes.
- acetaminophen-glutathione-conjugate [cytosol] ⇌ acetaminophen-glutathione-conjugate [endoplasmic reticulum]. ACMPGLUTitr, no gene assigned.
- acetaminophen-glutathione-conjugate → L-Glutamate + cysteine-conjugate-acetaminophen + Glycine in the endoplasmic reticulum. ACMPGLUTTRsc, no gene assigned.
- cysteine-conjugate-acetaminophen [endoplasmic reticulum] ⇌ cysteine-conjugate-acetaminophen [cytosol]. CYSACMPitr, no gene assigned.
- Acetyl Coenzyme A + cysteine-conjugate-acetaminophen → H+ + CoA + acetaminophen-mercapturate-conjugate/N-acetyl-cysteine-acetaminophen in the cytosol. acetylation of cysteine-conjugate-acetaminophen in hepatocytes, no gene assigned. PMID 11215692. In humans, the liver ; the bile duct play a more important role in breakdown of GSH-conjugates than in rat ; mouse. One proton added to product side for element & charge balance.
- H2O [cytosol] + ATP [cytosol] + acetaminophen-mercapturate-conjugate/N-acetyl-cysteine-acetaminophen [cytosol] → H+ [cytosol] + ADP [cytosol] + Orthophosphate [cytosol] + acetaminophen-mercapturate-conjugate/N-acetyl-cysteine-acetaminophen [extracellular space]. efflux of acetaminophen-mercapturate-conjugate from enterocytes into portal blood, encoded by ABCC3. ABCC3 at the basolateral surface aids in efflux of acetaminophen derivatives into the portal blood for uptake into the hepatocytes.
- H2O [cytosol] + ATP [cytosol] + acetaminophen-mercapturate-conjugate/N-acetyl-cysteine-acetaminophen [extracellular space] → H+ [cytosol] + ADP [cytosol] + Orthophosphate [cytosol] + acetaminophen-mercapturate-conjugate/N-acetyl-cysteine-acetaminophen [cytosol]. uptake of acetaminophen-mercapturate-conjugate by the hepatocytes, encoded by ABCC3. ABCC3 at the sinusoidal surface of hepatocytes, aid in uptake of acetaminophen derivatives from the portal blood into the hepatocytes.
- H2O [cytosol] + ATP [cytosol] + cysteine-conjugate-acetaminophen [cytosol] → H+ [cytosol] + ADP [cytosol] + Orthophosphate [cytosol] + cysteine-conjugate-acetaminophen [extracellular space]. efflux of cysteine-conjugate-acetaminophen into hepatic vein, no gene assigned. PMID 1026559, 11215692. The urinary metabolites after a therapeutic dose of paracetamol were identified as free paracetamol, paracetamol sulphate, 3-hydroxy-paracetamol-3-sulphate, 3-methoxy-paracetamol sulphate, paracetamol glucuronide, 3-methoxy-paracetamol glucuronide, paracetamol 3-cysteine conjugate ; paracetamol 3-mercapturate.
- Glycine [endoplasmic reticulum] ⇌ Glycine [cytosol]. GLYitr, no gene assigned.
- Oxygen + H+ + NADPH + AM1 (cyclosporine) → H2O + NADP+ + AM19 (cyclosporine) in the endoplasmic reticulum. alternative pathway for formation of AM19 from AM1 in hepatocytes (EC 1.14.13.-, 1.14.14.1), encoded by CYP3A4 or CYP3A5. PMID 8595701. Alternative mechanism for formation of AM19 metabolite of cyclosporine, based on in vitro studies using human liver microsomes.
- AM19 (cyclosporine) [endoplasmic reticulum] ⇌ AM19 (cyclosporine) [cytosol]. AM19CSitr, no gene assigned.
- H2O [cytosol] + ATP [cytosol] + AM19 (cyclosporine) [cytosol] → H+ [cytosol] + ADP [cytosol] + Orthophosphate [cytosol] + AM19 (cyclosporine) [extracellular space]. efflux of AM19-cyclosporine into bile, no gene assigned. PMID 8361996, 8595701, 3276417, 1788988, 9626758. No transport protein has been identified. Hepatic ABCB1 transporter is inhibited by cyclosporine. In rat studies,  Cyclosporine A entered hepatocytes by passive diffusion ; was secreted by p-glycoprotein (PMID: 9626758).
- AM19 (cyclosporine) [cytosol] ⇌ AM19 (cyclosporine) [extracellular space]. efflux of AM19-cyclosporine into hepatic vein, no gene assigned. PMID 8361996, 8595701, 3276417, 1788988, 9626758. No transport protein has been identified. Hepatic ABCB1 transporter is inhibited by cyclosporine. In rat studies,  Cyclosporine A entered hepatocytes by passive diffusion ; was secreted by p-glycoprotein (PMID: 9626758).
- Oxygen + H+ + NADPH + AM9 (cyclosporine) → H2O + NADP+ + AM19 (cyclosporine) in the endoplasmic reticulum. oxidation of AM9 to AM19 (cyclosporine) in hepatocytes, no gene assigned. PMID 8361996, 2568911, 10503812. Christians et al. (1991e) proposed a metabolic pathway after metabolism of cyclosporin metabolites with a defined structure by human liver microsomes, identification of the metabolites generated ; further metabolism of these isolated metabolites. 1986). It consists of four main branches originating from metabolites AM l, AM9, AM lc ; AM4N of which AM 1, AM9 ; AM4N are considered to be first generation metabolites, originating directly from cyclosporin.
- Oxygen + AM1c (cyclosporine) → H2O + H+ + AM1Ac (cyclosporine) in the endoplasmic reticulum. oxidation of AM1c to AM1Ac in hepatocytes (alternative mechanism), no gene assigned. PMID 8595701, 8361996. Alternative mechanism for formation of AM1Ac metabolite of cyclosporine, based on in vitro studies using human liver microsomes. One proton added to product side for element & charge balance.
- Oxygen + NADPH + AM1AL (cyclosporine) → H2O + NADP+ + AM1A (cyclosporine) in the endoplasmic reticulum. formation of AM1A-cyclosporine in hepatocytes, no gene assigned. PMID 8361996, 2568911, 10503812. Christians et al. (1991e) proposed a metabolic pathway after metabolism of cyclosporin metabolites with a defined structure by human liver microsomes, identification of the metabolites generated ; further metabolism of these isolated metabolites. 1986). It consists of four main branches originating from metabolites AM l, AM9, AM lc ; AM4N of which AM 1, AM9 ; AM4N are considered to be first generation metabolites, originating directly from cyclosporin. One proton added to product sdie for element & charge balance.
- AM1A (cyclosporine) [endoplasmic reticulum] ⇌ AM1A (cyclosporine) [cytosol]. AM1ACSitr, no gene assigned.
- H2O [cytosol] + ATP [cytosol] + AM1A (cyclosporine) [cytosol] → H+ [cytosol] + ADP [cytosol] + Orthophosphate [cytosol] + AM1A (cyclosporine) [extracellular space]. efflux of AM1A-cyclosporine into bile, no gene assigned. PMID 8361996, 8595701, 3276417, 1788988, 9626758. No transport protein has been identified. Hepatic ABCB1 transporter is inhibited by cyclosporine. In rat studies,  Cyclosporine A entered hepatocytes by passive diffusion ; was secreted by p-glycoprotein (PMID: 9626758).
- AM1A (cyclosporine) [cytosol] ⇌ AM1A (cyclosporine) [extracellular space]. efflux of AM1A (cyclosporine) into portal blood, no gene assigned. PMID 8849485, 1389941, 8361996, 8595701. No transporter identified, reaction added based on physiological evidence. The following metabolites were generated by human small intestinal microsomes: AM1, AM9, AM4N, AM1A, ; AM1AL. The metabolite pattern was similar to that after metabolism by liver microsomes.
- NADP+ + AM1 (cyclosporine) → H+ + NADPH + AM1AL (cyclosporine) in the cytosol. formation of AM1AL-cyclosporine in hepatocytes, no gene assigned. PMID 8361996, 2568911, 10503812. Christians et al. (1991e) proposed a metabolic pathway after metabolism of cyclosporin metabolites with a defined structure by human liver microsomes, identification of the metabolites generated ; further metabolism of these isolated metabolites. 1986). It consists of four main branches originating from metabolites AM l, AM9, AM lc ; AM4N of which AM 1, AM9 ; AM4N are considered to be first generation metabolites, originating directly from cyclosporin.
- H2O [cytosol] + ATP [cytosol] + AM1AL (cyclosporine) [cytosol] → H+ [cytosol] + ADP [cytosol] + Orthophosphate [cytosol] + AM1AL (cyclosporine) [extracellular space]. efflux of AM1AL-cyclosporine into bile, no gene assigned. PMID 1788988, 8361996, 8595701, 3276417, 9626758. No transport protein has been identified. Hepatic ABCB1 transporter is inhibited by cyclosporine. In rat studies,  Cyclosporine A entered hepatocytes by passive diffusion ; was secreted by p-glycoprotein (PMID: 9626758).
- AM1AL (cyclosporine) [cytosol] ⇌ AM1AL (cyclosporine) [extracellular space]. efflux of AM1AL (cyclosporine) into portal blood, no gene assigned. PMID 8849485, 1389941, 8361996, 8595701. No transporter identified, reaction added based on physiological evidence. The following metabolites were generated by human small intestinal microsomes: AM1, AM9, AM4N, AM1A, ; AM1AL. The metabolite pattern was similar to that after metabolism by liver microsomes.
- AM1AL (cyclosporine) [cytosol] ⇌ AM1AL (cyclosporine) [endoplasmic reticulum]. AM1ALCSitr, no gene assigned.
- Oxygen + H+ + NADPH + AM1c (cyclosporine) → H2O + NADP+ + AM1c9 (cyclosporine) in the endoplasmic reticulum. oxidation of AM1c to AM1c9 in hepatocytes (alternative mechanism), no gene assigned. PMID 8595701, 8361996. Alternative mechanism for formation of AM1c9 metabolite of cyclosporine, based on in vitro studies using human liver microsomes.
- AM1c9 (cyclosporine) [endoplasmic reticulum] ⇌ AM1c9 (cyclosporine) [cytosol]. AM1C9CSitr, no gene assigned.
- H2O [cytosol] + ATP [cytosol] + AM1c9 (cyclosporine) [cytosol] → H+ [cytosol] + ADP [cytosol] + Orthophosphate [cytosol] + AM1c9 (cyclosporine) [extracellular space]. efflux of AM1c9-cyclosporine into bile, no gene assigned. PMID 8361996, 8595701, 3276417, 1788988, 9626758. No transport protein has been identified. Hepatic ABCB1 transporter is inhibited by cyclosporine. In rat studies,  Cyclosporine A entered hepatocytes by passive diffusion ; was secreted by p-glycoprotein (PMID: 9626758).
- AM1c9 (cyclosporine) [cytosol] ⇌ AM1c9 (cyclosporine) [extracellular space]. efflux of AM1c9-cyclosporine into hepatic vein, no gene assigned. PMID 8361996, 8595701, 3276417, 1788988, 9626758. No transport protein has been identified. Hepatic ABCB1 transporter is inhibited by cyclosporine. In rat studies,  Cyclosporine A entered hepatocytes by passive diffusion ; was secreted by p-glycoprotein (PMID: 9626758).
- Oxygen + H+ + NADPH + cyclosporine → H2O + NADP+ + AM1c (cyclosporine) in the endoplasmic reticulum. oxidation of cyclosporine to AM1c in hepatocytes, no gene assigned. PMID 8361996, 2568911, 10503812. Christians et al. (1991e) proposed a metabolic pathway after metabolism of cyclosporin metabolites with a defined structure by human liver microsomes, identification of the metabolites generated ; further metabolism of these isolated metabolites. 1986). It consists of four main branches originating from metabolites AM l, AM9, AM lc ; AM4N of which AM 1, AM9 ; AM4N are considered to be first generation metabolites, originating directly from cyclosporin.
- Uridine-5'-Diphosphate-Glucuronate + AM1c (cyclosporine) → H+ + Uridine Diphosphate + AM1c-glucuronide (cyclosporine) in the endoplasmic reticulum. glucuronidation of AM1c in hepatocytes, no gene assigned. PMID 8361996. Two phase II metabolites of cyclosporin have been described: a sulfate conjugate ; a glucuronide. The sulfate conjugate has been found in high concentrations in bile ; plasma of cyclosporin treated patients. The glucuronidated metabolite was isolated from human bile. One proton added to product side for element & charge balance.
- AM1c (cyclosporine) [endoplasmic reticulum] ⇌ AM1c (cyclosporine) [cytosol]. AM1CCSitr, no gene assigned.
- H2O [cytosol] + ATP [cytosol] + AM1c (cyclosporine) [cytosol] → H+ [cytosol] + ADP [cytosol] + Orthophosphate [cytosol] + AM1c (cyclosporine) [extracellular space]. efflux of AM1c-cyclosporine into bile, no gene assigned. PMID 8361996, 8595701, 3276417, 1788988, 9626758. No transport protein has been identified. Hepatic ABCB1 transporter is inhibited by cyclosporine. In rat studies,  Cyclosporine A entered hepatocytes by passive diffusion ; was secreted by p-glycoprotein (PMID: 9626758).
- AM1c (cyclosporine) [cytosol] ⇌ AM1c (cyclosporine) [extracellular space]. efflux of AM1c-cyclosporine into hepatic vein, no gene assigned. PMID 8361996, 8595701, 3276417, 1788988, 9626758. No transport protein has been identified. Hepatic ABCB1 transporter is inhibited by cyclosporine. In rat studies,  Cyclosporine A entered hepatocytes by passive diffusion ; was secreted by p-glycoprotein (PMID: 9626758).
- Oxygen + H+ + NADPH + cyclosporine → H2O + NADP+ + AM1 (cyclosporine) in the endoplasmic reticulum. oxidation of cyclosporine to AM1 in hepatocytes (EC 1.14.13.-, 1.14.14.1), encoded by CYP3A4 or CYP3A5. PMID 8361996, 2568911, 10503812. Christians et al. (1991e) proposed a metabolic pathway after metabolism of cyclosporin metabolites with a defined structure by human liver microsomes, identification of the metabolites generated ; further metabolism of these isolated metabolites. 1986). It consists of four main branches originating from metabolites AM l, AM9, AM lc ; AM4N of which AM 1, AM9 ; AM4N are considered to be first generation metabolites, originating directly from cyclosporin.
- AM1 (cyclosporine) [endoplasmic reticulum] ⇌ AM1 (cyclosporine) [cytosol]. AM1CSAitr, no gene assigned.
- AM1 (cyclosporine) [cytosol] ⇌ AM1 (cyclosporine) [extracellular space]. efflux of AM1 (cyclosporine) into portal blood, no gene assigned. PMID 8849485, 1389941, 8361996, 8595701. No transporter identified, reaction added based on physiological evidence. The following metabolites were generated by human small intestinal microsomes: AM1, AM9, AM4N, AM1A, ; AM1AL. The metabolite pattern was similar to that after metabolism by liver microsomes.
- H2O [cytosol] + ATP [cytosol] + AM1 (cyclosporine) [cytosol] → H+ [cytosol] + ADP [cytosol] + Orthophosphate [cytosol] + AM1 (cyclosporine) [extracellular space]. efflux of AM1-cyclosporine into bile, no gene assigned. PMID 8361996, 8595701, 3276417, 1788988, 9626758. No transport protein has been identified. Hepatic ABCB1 transporter is inhibited by cyclosporine. In rat studies,  Cyclosporine A entered hepatocytes by passive diffusion ; was secreted by p-glycoprotein (PMID: 9626758).
- Oxygen + H+ + NADPH + cyclosporine → H2O + NADP+ + AM9 (cyclosporine) in the endoplasmic reticulum. oxidation of cyclosporine to AM9 in hepatocytes (EC 1.14.13.-, 1.14.14.1), encoded by CYP3A4 or CYP3A5. PMID 8361996, 2568911, 10503812. Christians et al. (1991e) proposed a metabolic pathway after metabolism of cyclosporin metabolites with a defined structure by human liver microsomes, identification of the metabolites generated ; further metabolism of these isolated metabolites. 1986). It consists of four main branches originating from metabolites AM l, AM9, AM lc ; AM4N of which AM 1, AM9 ; AM4N are considered to be first generation metabolites, originating directly from cyclosporin.
- AM9 (cyclosporine) [endoplasmic reticulum] ⇌ AM9 (cyclosporine) [cytosol]. AM9CSAitr, no gene assigned.
- H2O [cytosol] + ATP [cytosol] + AM9 (cyclosporine) [cytosol] → H+ [cytosol] + ADP [cytosol] + Orthophosphate [cytosol] + AM9 (cyclosporine) [extracellular space]. efflux of AM9-cyclosporine into bile, no gene assigned. PMID 8361996, 8595701, 3276417, 1788988, 9626758. No transport protein has been identified. Hepatic ABCB1 transporter is inhibited by cyclosporine. In rat studies,  Cyclosporine A entered hepatocytes by passive diffusion ; was secreted by p-glycoprotein (PMID: 9626758).
- AM9 (cyclosporine) [cytosol] ⇌ AM9 (cyclosporine) [extracellular space]. efflux of AM9 (cyclosporine) into portal blood, no gene assigned. PMID 8849485, 1389941, 8361996, 8595701. No transporter identified, reaction added based on physiological evidence. The following metabolites were generated by human small intestinal microsomes: AM1, AM9, AM4N, AM1A, ; AM1AL. The metabolite pattern was similar to that after metabolism by liver microsomes.
- H2O [cytosol] + ATP [cytosol] + carboxy-gliclazide [cytosol] → H+ [cytosol] + ADP [cytosol] + Orthophosphate [cytosol] + carboxy-gliclazide [extracellular space]. excretion of carboxy-gliclazide into bile, no gene assigned. PMID 1794262. Gliclazide is extensively metabolized by the liver; its metabolites are excreted in both urine (60-70%) ; feces (10-20%). Gliclazide undergoes extensive hepatic metabolic biotransformation to give seven inactive metabolites. These metabolites are excreted in urine ; feces.
- carboxy-gliclazide [cytosol] ⇌ carboxy-gliclazide [extracellular space]. excretion of carboxy-gliclazide into hepatic vein, no gene assigned. PMID 8825191. Major metabolites identified in urine for gliclazide: methyl-OH-gliclazide, ; carboxy-gliclazide (30%), 6-beta-OH gliclazide (11%), 7-alpha, ; beta-OH-gliclazide represents 1% ; 3% respectively, 6-alpha-OH-gliclazide & 4-beta-OH-gliclazide accounted to 2%, dehydro-gliclazide was a minor metabolite.
- Oxygen + Methyl-hydroxy-gliclazide → H2O + H+ + carboxy-gliclazide in the endoplasmic reticulum. oxidation of methyl-hydroxy-gliclazide to carboxy-gliclazide in hepatocytes, no gene assigned. PMID 18204476, 1794262, 17517049, 8825191, 3984386. Gliclazide is extensively metabolized in the liver (Davis et al., 2000) to at least eight identified metabolites (Oida et al., 1985; Campbell et al., 1991; Taylor et al., 1996). Tolylmethyl hydroxylation (to form methyl-hydroxy-gliclazide) followed by oxidation to the corresponding carboxylic acid (to form carboxygliclazide) is the major metabolic pathway of gliclazide. Gliclazide is extensively metabolised to at least 8 identified metabolites by three major metabolic routes: (a) oxidation of the tolyl group to carboxylic acid; (b) hydroxylation of the azabicyclo-octyl moiety; ; (c) glucuronid
- carboxy-gliclazide [endoplasmic reticulum] ⇌ carboxy-gliclazide [cytosol]. CRGLZitr, no gene assigned.
- cyclosporine [extracellular space] ⇌ cyclosporine [cytosol]. uptake of cyclosporine by the enterocytes, no gene assigned. PMID 1540489. Since cyclosporin is relatively lipophilic passive diffusion through biological membranes including the colonic enterocyte wall ; the blood-brain barrier would be expected. However, penetration of cyclosporin through the blood-brain barrier is negligible.
- H2O [cytosol] + ATP [cytosol] + cyclosporine [cytosol] → H+ [cytosol] + ADP [cytosol] + Orthophosphate [cytosol] + cyclosporine [extracellular space]. efflux of cyclosporine by P-gp from the enterocytes into lumen (EC 3.6.3.44), encoded by ABCB1. PMID 20103563. cyclosporine is a P-gp substrate.
- cyclosporine [cytosol] ⇌ cyclosporine [endoplasmic reticulum]. CSAitr, no gene assigned.
- H2O [cytosol] + ATP [cytosol] + dehydro-gliclazide [cytosol] → H+ [cytosol] + ADP [cytosol] + Orthophosphate [cytosol] + dehydro-gliclazide [extracellular space]. excretion of dehydro-gliclazide into bile, no gene assigned. PMID 1794262. Gliclazide is extensively metabolized by the liver; its metabolites are excreted in both urine (60-70%) ; feces (10-20%). Gliclazide undergoes extensive hepatic metabolic biotransformation to give seven inactive metabolites. These metabolites are excreted in urine ; feces.
- dehydro-gliclazide [cytosol] ⇌ dehydro-gliclazide [extracellular space]. excretion of dehydro-gliclazide into hepatic vein, no gene assigned. PMID 8825191. Major metabolites identified in urine for gliclazide: methyl-OH-gliclazide, ; carboxy-gliclazide (30%), 6-beta-OH gliclazide (11%), 7-alpha, ; beta-OH-gliclazide represents 1% ; 3% respectively, 6-alpha-OH-gliclazide & 4-beta-OH-gliclazide accounted to 2%, dehydro-gliclazide was a minor metabolite.
- NADP+ + Gliclazide → H+ + NADPH + dehydro-gliclazide in the cytosol. dehydrogenation of gliclazide to dehydro-gliclazide in hepatocytes, no gene assigned. PMID 8825191. In the urine samples of several subjects, a further minor component (< 1 %) was observed to elute close to the unchanged drug ; with an almost identical mass spectrum, but 2 mass units lower (fig. 6), suggesting the presence of a dehydrogliclazide metabolite.
- H2O [cytosol] + ATP [cytosol] + Gliclazide [cytosol] → H+ [cytosol] + ADP [cytosol] + Orthophosphate [cytosol] + Gliclazide [extracellular space]. excretion of gliclazide into bile, no gene assigned. PMID 1794262. Gliclazide is extensively metabolized by the liver; its metabolites are excreted in both urine (60-70%) ; feces (10-20%). Gliclazide undergoes extensive hepatic metabolic biotransformation to give seven inactive metabolites. These metabolites are excreted in urine ; feces.
- Gliclazide [extracellular space] ⇌ Gliclazide [cytosol]. uptake of gliclazide into enterocytes, no gene assigned. PMID 18844675, 1794262. Gliclazide is also anionic ; is more than 97% ionized at pH 7.4. However, low aqueous solubility ; partition coefficient (log P) of 1.35 for Gliclazide indicates that  the drug also possess sufficient lipophilicity. In case of beta cells in pancreas, gliclazide (1) binds the sulphonylurea receptor through a lipid matrix ; (2) inhibits the K+ ATP channel which (3) depolarises the cell ; (4) stimulates intracellular Cell transport which is (5) translocated within the cell before (6) stimulating insulin microtubules (7). Gliclazide may also have a direct effect on Ca2+ transport distal to locus o
- Gliclazide [cytosol] ⇌ Gliclazide [endoplasmic reticulum]. GLZitr, no gene assigned.
- Oxygen + H+ + NADPH + Gliclazide → H2O + NADP+ + Methyl-hydroxy-gliclazide in the endoplasmic reticulum. oxidation of gliclazide to methyl-hydroxy-gliclazide in hepatocytes (EC 1.14.13.-, 1.14.14.1), encoded by CYP2C9 or CYP2C18 or CYP2C19. PMID 18204476, 1794262, 17517049, 8825191, 3984386. Gliclazide is extensively metabolized in the liver (Davis et al., 2000) to at least eight identified metabolites (Oida et al., 1985; Campbell et al., 1991; Taylor et al., 1996). Tolylmethyl hydroxylation (to form methyl-hydroxy-gliclazide) followed by oxidation to the corresponding carboxylic acid (to form carboxygliclazide) is the major metabolic pathway of gliclazide. Gliclazide is extensively metabolised to at least 8 identified metabolites by three major metabolic routes: (a) oxidation of the tolyl group to carboxylic acid; (b) hydroxylation of the azabicyclo-octyl moiety; ; (c) glucuronid
- Methyl-hydroxy-gliclazide [endoplasmic reticulum] ⇌ Methyl-hydroxy-gliclazide [cytosol]. MHGLZitr, no gene assigned.
- H2O [cytosol] + ATP [cytosol] + Methyl-hydroxy-gliclazide [cytosol] → H+ [cytosol] + ADP [cytosol] + Orthophosphate [cytosol] + Methyl-hydroxy-gliclazide [extracellular space]. excretion of Methyl-hydroxy-gliclazide into bile, no gene assigned. PMID 1794262. Gliclazide is extensively metabolized by the liver; its metabolites are excreted in both urine (60-70%) ; feces (10-20%). Gliclazide undergoes extensive hepatic metabolic biotransformation to give seven inactive metabolites. These metabolites are excreted in urine ; feces.
- Methyl-hydroxy-gliclazide [cytosol] ⇌ Methyl-hydroxy-gliclazide [extracellular space]. excretion of Methyl-hydroxy-gliclazide into hepatic vein, no gene assigned. PMID 8825191. Major metabolites identified in urine for gliclazide: methyl-OH-gliclazide, ; carboxy-gliclazide (30%), 6-beta-OH gliclazide (11%), 7-alpha, ; beta-OH-gliclazide represents 1% ; 3% respectively, 6-alpha-OH-gliclazide & 4-beta-OH-gliclazide accounted to 2%, dehydro-gliclazide was a minor metabolite.
- ATP + lovastatin-hydroxyacid form → AMP + Diphosphate + lovastatin lactone form in the cytosol. reconversion of open acid form to lactone form of lovastatin, no gene assigned. PMID 11560866, 7905377, 11950779.
- H2O + lovastatin lactone form → H+ + lovastatin-hydroxyacid form in the cytosol. conversion of pro-durg lovastatin to active hydroxyacid form in hepatocytes (EC 3.1.1.2), encoded by PON3. PMID 9929499, 15772423, 1929403. lovastatin is a pro-drug ; is converted from its lactone form to its active open acid form by esterases. Bulky drug substrates such as lovastatin, spironolactone, ; canrenone were hydrolyzed only by PON3. This active form of lovastatin, i.e., hydroxy acid is the potent inhibitor of HMG-CoA reductase (E.C. 1.1.1.34), there by, inhibiting cholesterol biosynthesis (PMID: 1929403).
- H2O [cytosol] + ATP [cytosol] + lovastatin-hydroxyacid form [cytosol] → H+ [cytosol] + ADP [cytosol] + Orthophosphate [cytosol] + lovastatin-hydroxyacid form [extracellular space]. efflux of lovastatin acid by P-gp from the enterocytes into lumen (EC 3.6.3.44), encoded by ABCB1. PMID 20103563. lovastatin is a P-gp substrate.
- lovastatin-hydroxyacid form [cytosol] ⇌ lovastatin-hydroxyacid form [endoplasmic reticulum]. LVSTACIDitr, no gene assigned.
- Oxygen + H+ + NADPH + lovastatin-hydroxyacid form → H2O + NADP+ + 6'-beta-hydroxy-lovastatin-acid form in the endoplasmic reticulum. hydroxylation of lovastatin-hydroxyacid form to 6-beta-hydroxy-lovastatin-acid form (EC 1.14.13.-, 1.14.14.1), encoded by CYP3A4 or CYP3A5 or CYP2C8. PMID 15998357. CYP2C8 contributes to the metabolism of lovastatin acid, too
- Oxygen + H+ + NADPH + lovastatin-hydroxyacid form → 2 H2O + NADP+ + 6'-exomethylene-lovastatin-acid form in the endoplasmic reticulum. hydroxylation of lovastatin-hydroxyacid form to 6-beta-hydroxy-lovastatin-acid form (EC 1.14.13.-, 1.14.14.1), encoded by CYP3A4 or CYP3A5 or CYP2C8. PMID 15998357. CYP2C8 also contributes to the metabolism of lovastatin acid. One water molecule added to product side for element balance.
- H2O [cytosol] + ATP [cytosol] + lovastatin lactone form [cytosol] → H+ [cytosol] + ADP [cytosol] + Orthophosphate [cytosol] + lovastatin lactone form [extracellular space]. efflux of lovastatin lactone by P-gp from the enterocytes into lumen (EC 3.6.3.44), encoded by ABCB1. PMID 20103563. lovastatin is a P-gp substrate.
- lovastatin lactone form [extracellular space] ⇌ lovastatin lactone form [cytosol]. uptake of lovastatin by enterocytes, no gene assigned. PMID 16714062. all statins currently in market are well absorbed from the intestine. Simvastatin ; lovastatin are lipophylic, cross cell membrane by passive diffusion.
- lovastatin lactone form [cytosol] ⇌ lovastatin lactone form [endoplasmic reticulum]. LVSTitr, no gene assigned.
- Oxygen + H+ + NADPH + lovastatin lactone form → H2O + NADP+ + 3''-hydroxy-lovastatin lactone form in the endoplasmic reticulum. oxidation of lovastatin to 3-hydroxy-lovastatin in hepatocytes (EC 1.14.13.-, 1.14.14.1), encoded by CYP3A4 or CYP3A5 or CYP2C8. PMID 1929403, 15998357, 11029845. hydroxy acid form of these metabolites also inhibit HMG-CoA reductase. CYP2C8 also contributes to the metabolism of lovastatin acid & lactone form.
- 3''-hydroxy-lovastatin lactone form [endoplasmic reticulum] ⇌ 3''-hydroxy-lovastatin lactone form [cytosol]. 3HLVSTitr, no gene assigned.
- Oxygen + H+ + NADPH + lovastatin lactone form → H2O + NADP+ + 6'-beta-hydroxy-lovastatin lactone form in the endoplasmic reticulum. oxidation of lovastatin to 6-beta-hydroxy-lovastatin in hepatocytes (EC 1.14.13.-, 1.14.14.1), encoded by CYP3A4 or CYP3A5 or CYP2C8. PMID 1929403, 15998357, 11029845. hydroxy acid form of these metabolites also inhibit HMG-CoA reductase. CYP2C8 also contributes to the metabolism of lovastatin acid & lactone form.
- Oxygen + H+ + NADPH + lovastatin lactone form → 2 H2O + NADP+ + 6'-exomethylene-lovastatin lactone form in the endoplasmic reticulum. oxidation of lovastatin to 6-exomethylene-lovastatin in hepatocytes (EC 1.14.13.-, 1.14.14.1), encoded by CYP3A4 or CYP3A5 or CYP2C8. PMID 1929403, 15998357, 11029845. hydroxy acid form of these metabolites also inhibit HMG-CoA reductase. CYP2C8 also contributes to the metabolism of lovastatin acid & lactone form. One water molecular added to product side for element baalnce.
- Midazolam-glucuronide [cytosol] ⇌ Midazolam-glucuronide [extracellular space]. efflux of midazolam-glucuronide into hepatic vein, no gene assigned. PMID 18256203, 7199324. No transport protein has been identified. Diffusion reaction added based on physiologic evidence.
- Midazolam [extracellular space] ⇌ Midazolam [cytosol]. uptake of midazolam by enterocytes, no gene assigned. PMID 17498391. In rat study, in order to see the correlation between lipophilicity ; absorption across the mucosa, substrates were found to be accumulated in the tissues, particularly midazolam ; dextromethorphan which were the most lipophilic ; were found to be 3 to 4 fold higher than the other compounds.
- H2O [cytosol] + ATP [cytosol] + Midazolam [cytosol] → H+ [cytosol] + ADP [cytosol] + Orthophosphate [cytosol] + Midazolam [extracellular space]. efflux of midazolam by P-gp from the enterocytes into lumen (EC 3.6.3.44), encoded by ABCB1. PMID 12751631. In caco 2 studeis, results suggest midazolam to be a high permeability P-gp substrate. P-gp inhibition resulted in a slight increase in 1-OH MDZ formation. However, in liver, midazolam undergoes excretion into hepatic vein.
- Midazolam [cytosol] ⇌ Midazolam [endoplasmic reticulum]. MDZitr, no gene assigned.
- Uridine-5'-Diphosphate-Glucuronate + Midazolam → Uridine Diphosphate + Midazolam-glucuronide in the endoplasmic reticulum. MDZGLChr, no gene assigned.
- Midazolam-glucuronide [endoplasmic reticulum] ⇌ Midazolam-glucuronide [cytosol]. MDZGLCitr, no gene assigned.
- Tacrolimus [extracellular space] ⇌ Tacrolimus [cytosol]. uptake of tacrolimus by enterocytes, no gene assigned. PMID 12676880. Tacrolimus is a drug with high permeability to the intestinal membrane ; the low oral dose, its absorption is considered to complete quickly in the upper intestine after oral administration. The authors have shown that tacrolimus is an intrinsically high-permeability drug, but shows significant site dependence in intestinal permeability. The permeability was found to be highest at jejunum followed by ileum ; colon.
- H2O [cytosol] + ATP [cytosol] + Tacrolimus [cytosol] → H+ [cytosol] + ADP [cytosol] + Orthophosphate [cytosol] + Tacrolimus [extracellular space]. efflux of tacrolimus into intestinal lumen by P-gp, encoded by ABCB1. PMID 12190331, 12676880. When tacrolimus was added to the luminal side of the intestinal preparation, more than 90% of the metabolites were transported from the tissue back into the luminal chamber, most likely by active transport.
- Tacrolimus [cytosol] ⇌ Tacrolimus [endoplasmic reticulum]. TACRitr, no gene assigned.